Enzyme: Deleted entry
EC 2.5.1.14
Class: Transferases > Transferring alkyl or aryl groups, other than methyl groups > Transferring alkyl or aryl groups, other than methyl groups (only sub-subclass identified to date)

## Comment
Deleted entry: glutathione S-aralkyltransferase. Now included with EC 2.5.1.18 glutathione transferase

## History
EC 2.5.1.14 created 1972, deleted 1976
